Regulated operon: ilvD
Organism: Bacillus subtilis 168
Source: DBTBS 4.1

Genes
Genes Synonyms Direction Genome position Function COG ID
ilvD
- 2300762..2302438 COG0129EG

Operon evidence: Northern blotting (1.8 kb transcript)
Reference: Mader U, et al. (2004)

Promoters

Binding factor Regulation Location Absolute position Binding seq.(cis-element) Experimental evidence
CodY Negative ND ND ND Molle V, et al. (2003): CH RG GS
Mader U, et al. (2004): NB

Terminator

Terminator sequence Absolute position Position from stop codon Free energy [kcal/mol] Downstream of
GTGAACATTTGAAATCCGGCCCTCTCTATAGTATCCTTTACTTCAGATGAAGGATACTAGAGGGGGCTTTTTTTATGTCAAT
                  >>>>>>>>>>>>>>>>>>>>>>       <<<<<<<<<<<<<<<<<<<<
2300663..2300711
51..99
-31.9
ilvD
